gap junction
Organism: Homo sapiens
Source: Almen2009, functional category of intercellular communication

Members (20):
GJA1, GJA10, GJA3, GJA4, GJA5, GJA8, GJA9, GJB1, GJB2, GJB3, GJB4, GJB5, GJB6, GJB7, GJC1, GJC2, GJC3, GJD2, GJD3, GJD4